Enzyme: ketol-acid reductoisomerase (NAD+)
EC 1.1.1.382
Class: Oxidoreductases > Acting on the CH-OH group of donors > With NAD+ or NADP+ as acceptor
Systematic name: (2R)-2,3-dihydroxy-3-methylbutanoate:NAD+ oxidoreductase (isomerizing)

## Reaction
- (2R)-2,3-dihydroxy-3-methylbutanoate + NAD+ = (2S)-2-hydroxy-2-methyl-3-oxobutanoate + NADH + H+

## Reactions in KEGG
- (R)-2,3-Dihydroxy-3-methylbutanoate + NAD+ <=> (S)-2-Acetolactate + NADH + H+ (R10916)

## Substrates
- (2R)-2,3-dihydroxy-3-methylbutanoate; NAD+

## Products
- (2S)-2-hydroxy-2-methyl-3-oxobutanoate; NADH; H+

## Comment
- The enzyme, characterized from the bacteria Thermacetogenium phaeum and Desulfococcus oleovorans and from the archaeon Archaeoglobus fulgidus, is specific for NADH [cf. EC 1.1.1.86, ketol-acid reductoisomerase (NADP+) and EC 1.1.1.383, ketol-acid reductoisomerase [NAD(P)+]].

## History
- EC 1.1.1.382 created 2015

## References
- Brinkmann-Chen S et al. Uncovering rare NADH-preferring ketol-acid reductoisomerases. Metab Eng 26:17-22 (2014) PMID:25172159
